MNXR150735: ent-kaur-16-ene,[reduced NADPH---hemoprotein reductase]:oxygen oxidoreductase (hydroxylating)

Reaction: ent-kaur-16-ene + 3 [Reduced NADPH---hemoprotein reductase] + 3 O2 = ent-kaur-16-en-19-oate + 3 [Oxidized NADPH---hemoprotein reductase] + 4 H2O
Not balanced or not checked.
Compounds:
- ent-kaur-16-ene (MNXM1188; chebi:15415), C20H32, charge 0, SMILES C=C1C[C@@]23CC[C@@H]4C(C)(C)CCC[C@@]4(C)[C@@H]2CC[C@@H]1C3
- [Reduced NADPH---hemoprotein reductase] (MNXM728239; keggC:C03024)
- O2 (MNXM735438; chebi:15379), O2, charge 0, SMILES O=O
- ent-kaur-16-en-19-oate (MNXM728350; chebi:57297), C20H29O2, charge -1, SMILES C=C1C[C@@]23CC[C@H]4[C@@](C)(CCC[C@@]4(C)C(=O)[O-])[C@@H]2CC[C@@H]1C3
- [Oxidized NADPH---hemoprotein reductase] (MNXM729103; keggC:C03161)
- H2O (WATER; mnx:WATER), H2O, charge 0, SMILES [H]O[H]
EC numbers: 1.14.14.86 (ent-kaurene monooxygenase)

The same reaction in each source database:
- KEGG R10066 (ent-kaur-16-ene,[reduced NADPH---hemoprotein reductase]:oxygen oxidoreductase (hydroxylating)): ent-Kaurene + 3 [Reduced NADPH---hemoprotein reductase] + 3 Oxygen <=> Kaur-16-en-18-oic acid + 3 [Oxidized NADPH---hemoprotein reductase] + 4 H2O
